Escherichia coli str. B substr. BL21(DE3) (BioModels MODEL2408040002): Benzoate degradation
Organism: Escherichia coli
5 reactions and 9 genes.
The model assigns no subsystems; reactions are grouped by the KEGG pathway of their KEGG reaction, so a group may be only a fragment of its pathway.

reaction | equation | compartment | EC | gene rule | PMID
3-hydroxyacyl-CoA dehydratase (3-hydroxybutanoyl-CoA) | (S)-3-Hydroxybutanoyl-CoA ⇌ Crotonoyl-CoA + H2O | cytosol | 4.2.1.150, 4.2.1.17, 4.2.1.55 | fadJ or fadB | -
2-oxopent-4-enoate hydratase | H2O + 2-Oxopent-4-enoate → 4-Hydroxy-2-oxopentanoate | cytosol | 4.2.1.80 | mhpD | -
4-hydroxy-2-oxopentanoate aldolase | 4-Hydroxy-2-oxopentanoate → Acetaldehyde + Pyruvate | cytosol | 4.1.2.-, 4.1.2.n4, 4.1.3.39 | mhpE | -
Acetaldehyde dehydrogenase (acetylating) | Acetaldehyde + CoA + NAD+ ⇌ Acetyl-CoA + H+ + NADH | cytosol | 1.2.1.10 | mhpF or adhE | -
Acetyl-CoA C-acetyltransferase | 2 Acetyl-CoA ⇌ Acetoacetyl-CoA + CoA | cytosol | 2.3.1.9 | fadI or atoB or fadA | -